A compound

Properties
  Formula: C22H29NO2
  Exact mass: 339.2198
  Mol weight: 339.47

Reactions
  Levomethadyl acetate <=> this compound (R08341, EC 1.14.14.-)
  this compound <=> L-alpha-Acetyl-N,N-dinormethadol (R08342, EC 1.14.14.-)

Pathways
  Drug metabolism - cytochrome P450 (map00982)

Name of this compound: L-alpha-Acetyl-N-normethadol
KEGG compound C16661
Also called: nor-LAAM

Cross-references
  CAS: 43033-71-2
  PubChem: 51090985
  NIKKAJI: J474.573F
